EC 3.4.23.20: Penicillopepsin (BRENDA) (part 1 of 2)
Reaction: Hydrolysis of proteins with broad specificity similar to that of pepsin A, preferring hydrophobic residues at P1 and P1', but also cleaving Gly20-/-Glu in the B chain of insulin. Clots milk, and activates trypsinogen
Class: Hydrolases > Acting on peptide bonds (peptidases) > Aspartic endopeptidases
Synonyms: Acid protease A, EC 3.4.23.6, EC 3.4.23.7, mold kinase, More, pencillopepsin-JT1, pencillopepsin-JT2, Penicillium citrinum acid proteinase, Penicillium cyclopium acid proteinase, Penicillium expansum acid proteinase, Penicillium janthinellum acid proteinase, Penicillium janthinellum aspartic proteinase, penicillium kinase, Penicillium roqueforti acid proteinase, penicillopepsin-JT1, penicillopepsin-JT2, penicillopepsin-JT3, Peptidase A, Proteinase, Penicillium aspartic, Proteinase, Penicillium caseicolum aspartic, Proteinase, Penicillium citrinum aspartic, Proteinase, Penicillium cyclopium acid, Proteinase, Penicillium duponti aspartic, Proteinase, Penicillium expansum aspartic, Proteinase, Penicillium janthinellum acid, Proteinase, Penicillium roqueforti aspartic

Hofmann, T. Penicillopepsin (1976), Methods Enzymol., 45, 434-452.
Organisms: Penicillium janthinellum
Protein: NRRL 905, C.M.I. 75589
Substrates and products: B-chain of S-sulfo-insulin + H2O -> ?; Bovine serum albumin + H2O -> ? (cleaves 15% of the peptide bonds); bovine trypsinogen + H2O -> ?; acts on some small substrates with two hydrophobic amino acids at the N-terminus and a free amino group, in addition to removing the N-terminal amino acid hydrolytically a trans-peptidation reaction occurs: Leu-Leu is formed from Leu-Tyr-Leu, Phe-Phe from Phe-Tyr-Thr-Pro-Lys-Ala and Met-Met from Met-Leu-Gly; Trypsinogen + H2O -> ? (bovine, activation by cleavage of Lys6-Ile7)
Activators (+): Leu-Gly-Leu (inhibits trypsinogen activation, activates cleavage of Leu-Tyr amide)
Inhibitors (-): 1,2-epoxy-3-(4-nitrophenoxy)propane; Benzyloxycarbonyl-Gln-Tyr; Benzyloxycarbonyl-Glu; Benzyloxycarbonyl-Val-Tyr; Diazoacetyl DL-norleucine methyl ester (in presence of Cu2+); K2PtCl6 (partial); Leu-Gly-Leu (inhibits trypsinogen activation, activates cleavage of Leu-Tyr amide); benzyloxycarbonyl-Phe; not: benzyloxycarbonyl-Tyr; p-bromophenacylbromide; pepstatin
KM: 0.0076 mM for Trypsinogen
kcat: 5 s-1 for bovine trypsinogen
Localisation: extracellular
Molecular weight: homologue of: chymosin; homologue of: pepsin (mammalian); 32000 Da (Penicillium janthinellum)
pH optimum: 2.6 (bovine serum albumin); 3.4 (trypsinogen); 3.6 (hydrolysis and transpeptidation of small substrates)
pH stability: 2-7 (rapid loss of activity below pH 2.0 and above pH 7.0); 3 (37°C, slow inactivation); 4.9 (55°C, 1 h, stable); 6.1 (37°C, slow inactivation)
Thermal stability: 37 °C (pH 3.0 or pH 6.1, slow inactivation); 55 °C (pH 4.9, 1 h, stable)
Storage: Room temperature, pH 4.9, several days

Emi, S.; Myers, D.V.; Iacobucci, G.A. Purification and properties of the thermostable acid protease of Penicillium duponti (1976), Biochemistry, 15, 842-848.
Organisms: Penicillium duponti, Penicillium duponti K 1014
Protein: K 1014 [Penicillium duponti, Penicillium duponti K 1014]
Substrates and products: Egg albumin + H2O -> ? (best substrate, 30% of the peptide bonds are split after 48 h, at 37øC, pH 3.0) [Penicillium duponti, Penicillium duponti K 1014]; Hemoglobin + H2O -> ? (best substrate, 30% of the peptide bonds are split after 48 h, at 37øC, pH 3.0) [Penicillium duponti, Penicillium duponti K 1014]; Milk casein + H2O -> ? [Penicillium duponti, Penicillium duponti K 1014]
Inhibitors (-): alpha-Diazo-p-bromoacetophenone (in presence of Cu2+) [Penicillium duponti]; Diazoacetyl DL-norleucine methyl ester (in presence of Cu2+) [Penicillium duponti]; Diazoacetylglycine ethyl ester (in presence of Cu2+) [Penicillium duponti]; p-bromophenacylbromide [Penicillium duponti]; Specific pepsin inhibitor produced by Streptomyces naniwaensis [Penicillium duponti]
Post-translational modification: glycoprotein (contains 4.33% carbohydrate expressed as glucose) [Penicillium duponti]
Molecular weight: 41590 Da (Penicillium duponti, calculated from amino acid composition) [Penicillium duponti]
pH optimum: 2.5 (milk casein) [Penicillium duponti]; 3-3.5 (hemoglobin, egg albumin) [Penicillium duponti]
Temperature optimum: 60 °C (at pH 2.5, 10 min incubation) [Penicillium duponti]; 75 °C (at pH 3.7, 10 min incubation) [Penicillium duponti]
pH stability: 2.5 (65°C, complete loss of activity after 15 min, 60°C, complete loss of activity after 60 min) [Penicillium duponti]; 2.5-6.5 (30°C, 24 h, stable) [Penicillium duponti]; 3.5-5.5 (60°C, 1 h, stable) [Penicillium duponti]; 4.5 (at 65°C, stable for 15 min, at 60°C, stable for 60 min) [Penicillium duponti]
Thermal stability: 30 °C (pH 2.5-6.5, 24 h, stable) [Penicillium duponti]; 60 °C (pH 3.5-5.5, 1 h, stable) [Penicillium duponti]

Hsu, I.N.; Delbaere, L.T.J.; James, M.N.G. Penicillopepsin from Penicillium janthinellum crystal structure at 2.8 A and sequence homology with porcine pepsin (1977), Nature, 266, 140-145.
Organisms: Penicillium janthinellum
Molecular weight: homologue of: pepsin (porcine); amino acid sequence from Penicillium janthinellum enzyme
Crystal structure: 2.8 A

Hofmann, T.; Allen, B.; Bendiner, M.; Blum, M.; Cunningham, A. Effect of secondary substrate binding in penicillopepsin: contributions of subsites S3 and S2 to kcat (1988), Biochemistry, 27, 1140-1146.
Organisms: Penicillium janthinellum
Substrates and products: Ac-(Ala)m-Lys-(NO2)Phe-(Ala)n amide + H2O -> ?; Ac-Ala-Ala-Ala-Lys-(NO2)Phe-Ala-Ala-amide + H2O -> ?; Ac-Ala-Ala-Lys-(4-nitro)Phe-Ala-Ala-Ala amide + H2O -> Ac-Ala-Ala-Lys + (4-nitro)Phe-Ala-Ala-Ala amide; Ac-Ala-Ala-Lys-(NO2)Phe-amide + H2O -> ?; Ac-Ala-Lys-(NO2)Phe-amide + H2O -> ?; Ac-Gly-Lys-(4-nitro)Phe-Ala-Ala amide + H2O -> Ac-Gly-Lys + (4-nitro)Phe-Ala-Ala amide; Ac-Lys-(NO2)Phe-amide + H2O -> ?; Ac-Val-Lys-(4-nitro)Phe-Ala amide + H2O -> Ac-Val-Lys + (4-nitro)Phe-Ala amide; Ac-Xaa-Lys-(NO2)Phe-Ala-Ala amide + H2O -> ?
KM: overview: Km values for the hydrolysis of the peptides of the series Ac-(Ala)m-Lys-(4-nitro)Phe-(Ala)n amide and of the series Ac-Xaa-Lys-(4-nitro)Phe-Ala-Ala amide at the pH optimum for kcat, at pH 5.5 and pH 6.0; 0.017 mM for Ac-Val-Lys-(4-nitro)Phe-Ala amide; 0.07 mM for Ac-Gly-Lys-(4-nitro)Phe-Ala-Ala amide (pH 4.5); 0.075 mM for Ac-Ala-Ala-Ala-Lys-(4-nitro)-Phe-Ala-Ala amide (pH 5.5 (pH-optimum for kcat)); 0.25 mM for Ac-Ala-Ala-Lys-(4-nitro)Phe amide (pH 4.5 (pH optimum for kcat)); 0.41 mM for Ac-Ala-Lys-(4-nitro)Phe amide (pH 4.3 (optimum for kcat)); 0.6 mM for Ac-Lys-(4-nitro)Phe amide (pH 3.8-4.2 (optimum for kcat))
kcat: overview: turnover numbers for the hydrolysis of the peptides of the series Ac-(Ala)m-Lys-(4-nitro)Phe-(Ala)n amide and of the series Ac-Xaa-Lys-(4-nitro)Phe-Ala-Ala amide at the pH optimum for kcat, at pH 5.5 and pH 6.0; 0.021 s-1 for Ac-Ala-Lys-(4-nitro)Phe amide (pH 4.3 (pH-optimum for kcat)); 0.026 s-1 for Ac-Lys-(4-nitro)Phe amide (pH 3.8-4.2 (pH-optimum for kcat)); 45 s-1 for Ac-Ala-Ala-Lys-(4-nitro)Phe-Ala-Ala-Ala amide (pH 5.5 (pH-optimum for kcat))

Dunn, B.M.; Jimenez, M.; Parten, B.F.; Valler, M.J.; Rolph, C.E.; Kay, J. A systematic series of synthetic chromophoric substrates for aspartic proteinases (1986), Biochem. J., 237, 899-906.
Organisms: Penicillium janthinellum
Substrates and products: Pro-Thr-Glu-Phe-(4-nitro)Phe-Arg-Leu + H2O -> Pro-Thr-Glu-Phe + (4-nitro)Phe-Arg-Leu
KM: 0.005 mM for Pro-Thr-Glu-Phe-(4-nitro)Phe-Arg-Leu; 0.078 mM for Ac-Ala-Ala-Lys-(4-nitro)Phe-Ala-Ala amide (pH 5.5)
kcat: 37.3 s-1 for Pro-Thr-Glu-Phe-(4-nitro)Phe-Arg-Leu; 47 s-1 for Ac-Ala-Ala-Lys-(4-nitro)Phe-Ala-Ala amide (pH 4.5 (pH-optimum for kcat))

James, M.N.G.; Hsu, I.N.; Delbaere, L.T.J. Mechanism of acid protease catalysis based on the crystal structure of penicillopepsin (1977), Nature, 267, 808-813.
Organisms: Penicillium janthinellum
Inhibitors (-): 1,2-epoxy-3-(4-nitrophenoxy)propane

Mains, G.; Hofmann, T. The inactivation of penicillopepsin with 1,2-epoxy-3-(p-nitrophenoxy) propane, an active-site directed reagent (1974), Can. J. Biochem., 52, 1018-1023.
Organisms: Penicillium janthinellum
Inhibitors (-): 1,2-epoxy-3-(4-nitrophenoxy)propane enzyme previously inactivated with diazoacetylnorleucine methyl ester does not react, pH-dependence of inhibition

Wang, T.T.; Hofmann, T. Acyl and amino intermediates in penicillopepsin-catalysed reactions and activation by nonsubstrate peptides (1977), Can. J. Biochem., 55, 286-294.
Organisms: Penicillium janthinellum
Substrates and products: transpeptidation reaction of both the amino acid and the acyl transfer type
Inhibitors (-): pepstatin

Hsu, I.N.; Hofman, T.; Nyburg, S.C. The crystal structure of penicillopesin at 6 A resolution (1976), Biochem. Biophys. Res. Commun., 72, 363-368.
Organisms: Penicillium janthinellum
Crystal structure: 6 A

Mabrouk, S.S.; Amr, A.S.; Abdel-Fattah, A.F. A rennin-like enzyme from Penicillium expansum (1976), Agric. Biol. Chem., 40, 419-420.
Organisms: Penicillium expansum
Substrates and products: milk clotting activity
Metals and ions: BaCl2 (enhances milk clotting activity); CaCl2 (enhances milk clotting activity)
Activators (+): reduced glutathione (enhances milk clotting activity)
Inhibitors (-): iodoacetic acid; K3Fe(CN)6; NaCl; PCMB
pH optimum: 2.5 (milk casein); 6
Temperature optimum: 50 °C

Hashimoto, H.; Iwaasa, T.; Yokotsuka, T. Some properties of acid protease from the thermophilic fungus, Penicillium duponti K1014 (1973), Appl. Microbiol., 25, 578-583.
Organisms: Penicillium duponti, Penicillium duponti K 1014
Protein: K 1014 [Penicillium duponti, Penicillium duponti K 1014]
Substrates and products: Trypsinogen + H2O -> ? [Penicillium duponti, Penicillium duponti K 1014]
Activators (+): Reagents converting sulfhydryl groups to mercaptides (activate) [Penicillium duponti]
Inhibitors (-): KMnO4 [Penicillium duponti]; chelating agents; potato inhibitor [Penicillium duponti]; N-bromosuccinimide [Penicillium duponti]; sodium lauryl sulfate [Penicillium duponti]
Molecular weight: 41000 Da (Penicillium duponti, gel filtration) [Penicillium duponti]
pH optimum: 3 (hemoglobin, trypsinogen) [Penicillium duponti]
Temperature optimum: 55 °C (at pH 2.5, hemoglobin, 30 min incubation) [Penicillium duponti]; 70 °C (at pH 3.6, hemoglobin, 30 min incubation) [Penicillium duponti]; 75 °C (at pH 4.6, hemoglobin, 30 min incubation) [Penicillium duponti]
pH stability: 2.5-6 (30°C, 20 h, stable) [Penicillium duponti]; 3.5-5.5 (60°C, 1 h, stable) [Penicillium duponti]; 4.5 (70°C, 1 h, more than 65% of the activity is retained) [Penicillium duponti]; 4.5 (80°C, 10 min, complete inactivation) [Penicillium duponti]
Thermal stability: 30 °C (pH 2.5-6.0, 20 h, stable) [Penicillium duponti]; 60 °C (pH 3.5-5.5, 1 h, stable) [Penicillium duponti]; 70 °C (pH 4.5, 1 h, more than 65% of activity is retained) [Penicillium duponti]; 80 °C (pH 4.5, 10 min, complete inactivation) [Penicillium duponti]

Hashimoto, H.; Kaneko, Y.; Iwaasa, T.; Yokotsuka, T. Production and purification of acid protease from the thermophilic fungus, Penicillium duponti K1014 (1973), Appl. Microbiol., 25, 584-588.
Organisms: Penicillium duponti, Penicillium duponti K 1014
Protein: K 1014 [Penicillium duponti, Penicillium duponti K 1014]

Blum, M.; Cunningham, A.; Bendiner, M.; Hofmann, T. Penicillopepsin, the aspartic proteinase from Penicillium janthinellum: substrate-binding effects and intermediates in transpeptidation reactions (1985), Biochem. Soc. Trans., 13, 1044-1046.
Organisms: Penicillium janthinellum
Substrates and products: Ac-(Ala)m-Lys-(NO2)Phe-(Ala)n amide + H2O -> ?; transpeptidation reaction of both the amino acid and the acyl transfer type; Trypsinogen + H2O -> ?
Inhibitors (-): Isovaleryl-Val-Val-statyl ethyl ester; Isovaleryl-Val-Val-statyl-Ala ethyl ester
kcat: effect of chain length of substrates and inhibitors of the turnover number
Localisation: extracellular (secreted by mycelium during phase of sporulation)

James, M.N.G.; Sielecki, A.R. Stereochemical analysis of peptide bond hydrolysis catalyzed by the aspartic proteinase penicillopepsin (1985), Biochemistry, 24, 3701-3713.
Organisms: Penicillium janthinellum
Inhibitors (-): Isovaleryl-Val-Val-statyl-Ala ethyl ester
Crystal structure: crystal structure of native penicillopepsin and of its complex with a synthetic analogue of the inhibitor pepstatin at 1.8 A resolution

Hofmann, T.; Hodges, R.S.; James, M.N.G. Effect of pH on the activities of penicillopepsin and Rhizopus pepsin and a proposal for the productive substrate binding mode in penicillopepsin (1984), Biochemistry, 23, 635-643.
Organisms: Penicillium janthinellum
Substrates and products: Ac-Ala-Ala-Lys-(4-nitro)Phe-Ala-Ala amide + H2O -> ?; Ac-Lys 4-nitrophenyl amide + H2O -> ?; Leu-Ser-(4-nitro)Phe-Nle-Ala-Leu methyl ester + H2O -> ?
KM: 0.004 mM for Leu-Ser-(4-nitro)Phe-Nle-Ala-Leu methyl ester (pH 5.5); 0.01 mM for Leu-Ser-(4-nitro)Phe-Nle-Ala-Leu methyl ester (pH 3.5); 0.22 mM for Ac-Lys 4-nitrophenyl amide; 0.44 mM for Ac-Ala-Ala-Lys-(4-nitro)Phe-Ala-Ala amide
kcat: 0.01 s-1 for Ac-Lys 4-nitrophenyl amide (pH 5.5); 6.4 s-1 for Leu-Ser-(4-nitro)Phe-Nle-Ala-Leu methyl ester (pH 3.5); 11.4 s-1 for Leu-Ser-(4-nitro)Phe-Nle-Ala-Leu methyl ester (pH 5.5); 28.8 s-1 for Ac-Ala-Ala-Lys-(4-nitro)Phe-Ala-Ala amide (pH 3.5); 36 s-1 for Ac-Ala-Ala-Lys-(4-nitro)Phe-Ala-Ala amide (pH 5.5)

James, M.N.G.; Sielecki, A.R. Structure and refinement of penicillopepsin at 1.8 A resolution (1983), J. Mol. Biol., 163, 299-361.
Organisms: Penicillium janthinellum
Crystal structure: crystal structure at: 1.8 A

James, M.N.G.; Sielecki, A.R.; Hayakawa, K.; Gelb, M.H. Crystallographic analysis of transition state mimics bound to penicillopepsin: difluorostatine- and difluorostatone-containing peptides (1992), Biochemistry, 31, 3872-3886.
Organisms: Penicillium janthinellum
Inhibitors (-): Difluorostatine- and difluorostatone-containing peptides
Crystal structure: crystallographic analysis of transition state mimics bound to penicillopepsin; difluorostatine- and difluorostatone-containing peptides

Fraser, M.E.; Strynadka, N.C.J.; Bartlett, P.A.; Hanson, J.E.; James, M.N.G. Crystallographic analysis of transition-state mimics bound to penicillopepsin: phosphorus-containing peptide analogues (1992), Biochemistry, 31, 5201-5214.
Organisms: Penicillium janthinellum
Inhibitors (-): Phosphorus-based peptide analogues
Crystal structure: crystallographic analysis of transition state mimics bound to penicillopepsin; phosphorus-containing peptide analogues

Houmard, J.; Raymond, M.N. Further characterization of the Penicillium roqueforti acid protease (1979), Biochimie, 61, 979-982.
Organisms: Penicillium roqueforti
Substrates and products: (4-Nitro)Phe-Nle-Ala-Leu methyl ester + H2O -> Nle-Ala-Leu methyl ester + (4-nitro)Phe; H-Leu-Ser-(4-nitro)Phe-Nle-Ala-Leu methyl ester + H2O -> Nle-Ala-Leu methyl ester + Leu-Ser-(4-nitro)Phe
Post-translational modification: glycoprotein (2 mol glucose equivalent and 1 mol glucosamine equivalent per mol proteinase)

Gripon, J.C. Inactivation of Penicillium roqueforti acid protease by specific pepsin inhibitors (1976), Biochimie, 58, 747-749.
Organisms: Penicillium roqueforti
Inhibitors (-): 1,2-epoxy-3-(4-nitrophenoxy)propane; Diazoacetyl DL-norleucine methyl ester; p-bromophenacylbromide; Streptomycin inhibitor (weak)

Fraser, M.E.; Meyer, J.H.; Bartlett, P.A.; James, M.N. Overcoming the unfavourable entropic contribution of ligand binding with a macrocyclic inhibitor bound to penicillopepsin (1998), Adv. Exp. Med. Biol., 436, 355-359.
Organisms: Penicillium sp.
Substrates and products: Ac-Ala-Ala-Lys-(p-NO2)Phe-Ala-Ala-NH2 + H2O -> ?
Inhibitors (-): methyl (2S)-2-({hydroxy[({N-[(naphthalen-1-yl)acetyl]-L-valyl}amino)methyl]phosphoryl}oxy)-3-phenylpropanoate; methyl (2S)-2-({[(4S,7R)-2,5-dioxo-4-(propan-2-yl)-2,3,4,5,6,7-hexahydro-1H-8,10-etheno-3,6-benzodiazacycloundecin-7-yl](hydroxy)phosphoryl}oxy)-3-phenylpropanoate; methyl (2S)-2-({[(R)-[(N-formyl-L-valyl)amino](naphthalen-2-yl)methyl](hydroxy)phosphoryl}oxy)-3-phenylpropanoate
Ki: 0.0008 mM for methyl (2S)-2-({[(4S,7R)-2,5-dioxo-4-(propan-2-yl)-2,3,4,5,6,7-hexahydro-1H-8,10-etheno-3,6-benzodiazacycloundecin-7-yl](hydroxy)phosphoryl}oxy)-3-phenylpropanoate; 0.0076 mM for methyl (2S)-2-({[(R)-[(N-formyl-L-valyl)amino](naphthalen-2-yl)methyl](hydroxy)phosphoryl}oxy)-3-phenylpropanoate; 0.11 mM for methyl (2S)-2-({hydroxy[({N-[(naphthalen-1-yl)acetyl]-L-valyl}amino)methyl]phosphoryl}oxy)-3-phenylpropanoate
Crystal structure: cocrystallized with inhibitor 1-L, space group C2, cell dimensions a 0 97.88 A, b = 46.64 A, c = 66.59 A

Khan, A.R.; Parrish, J.C.; Fraser, M.E.; Smith, W.W.; Bartlett, P.A.; James, M.N.G. Lowering the entropic barrier for binding conformationally flexible inhibitors to enzymes (1998), Biochemistry, 37, 16839-16845.
Organisms: Penicillium janthinellum
Protein: P00798
Inhibitors (-): methyl cyclo[(2S)-2-[[(1R)-1-(N-(l-N-(3-methylbutanoyl)valyl-L-aspartyl)amino)-3-methylbutyl]hydroxyphosphinyloxy]-3-(3-aminomethyl)] phenylpropanoate (phosphonate-based macrocycle PPi4, macrocyclic pentapeptide inhibitor); methyl cyclo[(2S)-2-[[(1R)-1-(N-(l-N-(3-methylbutanoyl)valyl-L-aspartyl)amino)-3-methylbutyl]ydroxyphosphinyloxy]-3-(3-aminomethyl)] phenylpropanoate
Ki: 0.0000001 mM for methyl cyclo[(2S)-2-[[(1R)-1-(N-(l-N-(3-methylbutanoyl)valyl-L-aspartyl)amino)-3-methylbutyl]ydroxyphosphinyloxy]-3-(3-aminomethyl)] phenylpropanoate (pH 4.6, macrocyclic pentapeptide inhibitor)
Crystal structure: crystal structure in complex with inhibitor PPi3, monoclinic space group C2, a : 96.24 A, b : 46.47 A, c : 65.38 A, crystal structure in complex with inhibitor PPi4, monoclinic space group C2, a : 96.98 A, b : 46.65 A, c : 65.71 A
Application: medicine (design of inhibitors with enhanced potency against proteolytic enzymes has many applications for treatment of human diseases)
Names used: Penicillium janthinellum aspartic proteinase

Cao, Q.N.; Stubbs, M.; Ngo, K.Q.; Ward, M.; Cunningham, A.; Pai, E.F.; Tu, G.C.; Hofmann, T. Penicillopepsin-JT2, a recombinant enzyme from Penicillium janthinellum and the contribution of a hydrogen bond in subsite S3 to k(cat) (2000), Protein Sci., 9, 991-1001.
Organisms: Penicillium janthinellum, Penicillium janthinellum NRRL 905
Substrates and products: Ac-Ala-Ala-Ala-Lys-(NO2)Phe-Ala-Ala-amide + H2O -> ? [Penicillium janthinellum]; Ac-Ala-Ala-Lys-(NO2)Phe-Ala-Ala-amide + H2O -> ? [Penicillium janthinellum]; Ac-Ala-Ala-Lys-(NO2)Phe-Ala-amide + H2O -> ? [Penicillium janthinellum]; Ac-Ala-Ala-Lys-(NO2)Phe-amide + H2O -> ? [Penicillium janthinellum, Penicillium janthinellum NRRL 905]; Ac-Ala-Lys-(NO2)Phe-Ala-Ala-amide + H2O -> ? [Penicillium janthinellum]; Ac-Ala-Lys-(NO2)Phe-Ala-amide + H2O -> ? [Penicillium janthinellum, Penicillium janthinellum NRRL 905]; Ac-Ala-Lys-(NO2)Phe-amide + H2O -> ? [Penicillium janthinellum, Penicillium janthinellum NRRL 905]; Ac-Ala-Lys-Ala-(NO2)Phe-amide + H2O -> ? [Penicillium janthinellum]; Ac-Lys-(NO2)Phe- Ala-amide + H2O -> ? [Penicillium janthinellum, Penicillium janthinellum NRRL 905]; Ac-Lys-(NO2)Phe-Ala-Ala-amide + H2O -> ? [Penicillium janthinellum]; Ac-Lys-(NO2)Phe-amide + H2O -> ? [Penicillium janthinellum, Penicillium janthinellum NRRL 905]
Inhibitors (-): pepstatin [Penicillium janthinellum]
Ki: 0.00000001 mM for pepstatin (pH 5.0, 37°C, wild-type Pencillopepsin JT-2) [Penicillium janthinellum]; 0.0000004 mM for pepstatin (pH 5.0, 37°C, mutant T219S) [Penicillium janthinellum]; 0.00055 mM for pepstatin (pH 5.0, 37°C, mutant T219A) [Penicillium janthinellum]; 0.0016 mM for pepstatin (pH 5.0, 37°C, mutant T219V) [Penicillium janthinellum]; 0.0018 mM for pepstatin (pH 5.0, 37°C, mutant T219G) [Penicillium janthinellum]
KM: 0.21 mM for Ac-Lys-(NO2)Phe-Ala-Ala-amide (pH 5.0, 25°C, wild-type Pencillopepsin JT-2) [Penicillium janthinellum]; 0.3 mM for Ac-Ala-Lys-(NO2)Phe-Ala-amide (pH 5.0, 25°C, mutant T219S) [Penicillium janthinellum]; 0.32 mM for Ac-Ala-Ala-Lys-(NO2)Phe-Ala-Ala-amide (pH 5.0, 25°C, wild-type Pencillopepsin JT-2) [Penicillium janthinellum]; 0.35 mM for Ac-Ala-Ala-Lys-(NO2)Phe-Ala-amide (pH 5.0, 25°C, wild-type Pencillopepsin JT-2) [Penicillium janthinellum]; 0.37 mM for Ac-Ala-Ala-Lys-(NO2)Phe-amide (pH 5.0, 25°C, and mutant T219S) [Penicillium janthinellum]; 0.39 mM for Ac-Ala-Ala-Ala-Lys-(NO2)Phe-Ala-Ala-amide (pH 5.0, 25°C, mutant T291S) [Penicillium janthinellum]; 0.4 mM for Ac-Ala-Ala-Lys-(NO2)Phe-Ala-Ala-amide (pH 5.0, 25°C, mutant T219G) [Penicillium janthinellum]; 0.4 mM for Ac-Lys-(NO2)Phe-amide (pH 5.0, 25°C, wild-type Pencillopepsin JT-2) [Penicillium janthinellum]; 0.4 mM for Ac-Ala-Lys-(NO2)Phe-amide (pH 5.0, 25°C, wild-type Pencillopepsin JT-2) [Penicillium janthinellum]; 0.41 mM for Ac-Ala-Lys-(NO2)Phe-Ala-Ala-amide (pH 5.0, 25°C, wild-type Pencillopepsin JT-2) [Penicillium janthinellum]; 0.42 mM for Ac-Ala-Lys-(NO2)Phe-amide (pH 5.0, 25°C, mutant T219S) [Penicillium janthinellum]; 0.45 mM for Ac-Ala-Ala-Lys-(NO2)Phe-amide (pH 5.0, 25°C, mutant T219G) [Penicillium janthinellum]; 0.45 mM for Ac-Ala-Ala-Lys-(NO2)Phe-Ala-amide (pH 5.0, 25°C, mutant T219G) [Penicillium janthinellum]; 0.45 mM for Ac-Ala-Lys-(NO2)Phe-Ala-Ala-amide (pH 5.0, 25°C, mutant T219V) [Penicillium janthinellum]; 0.46 mM for Ac-Ala-Lys-(NO2)Phe-Ala-Ala-amide (pH 5.0, 25°C, mutant T219S) [Penicillium janthinellum]; 0.46 mM for Ac-Lys-(NO2)Phe-amide (pH 5.0, 25°C, mutant T219V) [Penicillium janthinellum]; 0.46 mM for Ac-Ala-Ala-Ala-Lys-(NO2)Phe-Ala-Ala-amide (pH 5.0, 25°C, wild-type Pencillopepsin JT-2) [Penicillium janthinellum]; 0.48 mM for Ac-Lys-(NO2)Phe-amide (pH 5.0, 25°C, mutant T219G) [Penicillium janthinellum]; 0.48 mM for Ac-Ala-Ala-Lys-(NO2)Phe-Ala-Ala-amide (pH 5.0, 25°C, mutant T219S) [Penicillium janthinellum]; 0.48 mM for Ac-Ala-Ala-Lys-(NO2)Phe-Ala-amide (pH 5.0, 25°C, mutant T219S) [Penicillium janthinellum]; 0.5 mM for Ac-Lys-(NO2)Phe-Ala-amide (pH 5.0, 25°C, mutant T219S) [Penicillium janthinellum]; 0.5 mM for Ac-Ala-Ala-Lys-(NO2)Phe-Ala-Ala-amide (pH 5.0, 25°C, mutant T219V) [Penicillium janthinellum]; 0.5 mM for Ac-Ala-Lys-(NO2)Phe-Ala-amide (pH 5.0, 25°C, wild-type Pencillopepsin JT-2) [Penicillium janthinellum]; 0.5 mM for Ac-Ala-Ala-Lys-(NO2)Phe-amide (pH 5.0, 25°C, wild-type Pencillopepsin JT-2) [Penicillium janthinellum]; 0.51 mM for Ac-Lys-(NO2)Phe-amide (pH 5.0, 25°C, mutant T219S) [Penicillium janthinellum]; 0.54 mM for Ac-Ala-Lys-(NO2)Phe-amide (pH 5.0, 25°C, mutant T219G) [Penicillium janthinellum]; 0.55 mM for Ac-Lys-(NO2)Phe-Ala-Ala-amide (pH 5.0, 25°C, mutant T219V) [Penicillium janthinellum]; 0.55 mM for Ac-Ala-Ala-Ala-Lys-(NO2)Phe-Ala-Ala-amide (pH 5.0, 25°C, mutant T291G) [Penicillium janthinellum]; 0.57 mM for Ac-Lys-(NO2)Phe-Ala-amide (pH 5.0, 25°C, mutant T219V) [Penicillium janthinellum]; 0.59 mM for Ac-Ala-Ala-Lys-(NO2)Phe-Ala-Ala-amide (pH 5.0, 25°C, mutant T219A) [Penicillium janthinellum]; 0.59 mM for Ac-Ala-Ala-Ala-Lys-(NO2)Phe-Ala-Ala-amide (pH 5.0, 25°C, mutant T291V) [Penicillium janthinellum]; 0.59 mM for Ac-Lys-(NO2)Phe-Ala-amide (pH 5.0, 25°C, wild-type Pencillopepsin JT-2) [Penicillium janthinellum]; 0.6 mM for Ac-Ala-Lys-(NO2)Phe-Ala-amide (pH 5.0, 25°C, mutant T219A) [Penicillium janthinellum]; 0.6 mM for Ac-Ala-Lys-(NO2)Phe-Ala-Ala-amide (pH 5.0, 25°C, mutant T219A) [Penicillium janthinellum]; 0.6 mM for Ac-Lys-(NO2)Phe-Ala-Ala-amide (pH 5.0, 25°C, mutant T219G and T219S) [Penicillium janthinellum]; 0.6 mM for Ac-Ala-Ala-Lys-(NO2)Phe-amide (pH 5.0, 25°C, mutant T219V) [Penicillium janthinellum]; 0.6 mM for Ac-Ala-Lys-(NO2)Phe-amide (pH 5.0, 25°C, mutant T219V) [Penicillium janthinellum]; 0.65 mM for Ac-Lys-(NO2)Phe-amide (pH 5.0, 25°C, mutant T219A) [Penicillium janthinellum]; 0.68 mM for Ac-Ala-Ala-Ala-Lys-(NO2)Phe-Ala-Ala-amide (pH 5.0, 25°C, mutant T291A) [Penicillium janthinellum]
KM: 0.71 mM for Ac-Ala-Ala-Lys-(NO2)Phe-Ala-amide (pH 5.0, 25°C, mutant T219V and T219A) [Penicillium janthinellum]; 0.74 mM for Ac-Lys-(NO2)Phe-Ala-amide (pH 5.0, 25°C, mutant T219G) [Penicillium janthinellum]; 0.75 mM for Ac-Ala-Lys-(NO2)Phe-amide (pH 5.0, 25°C, mutant T219A) [Penicillium janthinellum]; 0.77 mM for Ac-Lys-(NO2)Phe-Ala-Ala-amide (pH 5.0, 25°C, mutant T219A) [Penicillium janthinellum]; 0.8 mM for Ac-Ala-Ala-Lys-(NO2)Phe-amide (pH 5.0, 25°C, mutant T219A) [Penicillium janthinellum]; 0.8 mM for Ac-Ala-Lys-(NO2)Phe-Ala-amide (pH 5.0, 25°C, mutant T219V) [Penicillium janthinellum]; 0.83 mM for Ac-Lys-(NO2)Phe-Ala-amide (pH 5.0, 25°C, mutant T219A) [Penicillium janthinellum]; 0.83 mM for Ac-Ala-Lys-(NO2)Phe-Ala-amide (pH 5.0, 25°C, mutant T219G) [Penicillium janthinellum]
kcat: 0.0016 s-1 for Ac-Lys-(NO2)Phe-amide (pH 5.0, 25°C, mutant T219V) [Penicillium janthinellum]; 0.0019 s-1 for Ac-Ala-Ala-Lys-(NO2)Phe-amide (pH 5.0, 25°C, and mutant T219V) [Penicillium janthinellum]; 0.002 s-1 for Ac-Lys-(NO2)Phe-amide (pH 5.0, 25°C, wild-type pencillopepsin JT-2 and mutant T219A) [Penicillium janthinellum]; 0.003 s-1 for Ac-Ala-Ala-Lys-(NO2)Phe-amide (pH 5.0, 25°C, mutant T219G) [Penicillium janthinellum]; 0.003 s-1 for Ac-Ala-Lys-(NO2)Phe-amide (pH 5.0, 25°C, mutant T219G) [Penicillium janthinellum]; 0.003 s-1 for Ac-Lys-(NO2)Phe-amide (pH 5.0, 25°C, mutant T219S) [Penicillium janthinellum]; 0.003 s-1 for Ac-Ala-Lys-Ala-(NO2)Phe-amide (pH 5.0, 25°C, mutant T219S) [Penicillium janthinellum]; 0.003 s-1 for Ac-Ala-Lys-(NO2)Phe-amide (pH 5.0, 25°C, wild-type pencillopepsin JT-2) [Penicillium janthinellum]; 0.004 s-1 for Ac-Ala-Ala-Lys-(NO2)Phe-amide (pH 5.0, 25°C, mutant T219A) [Penicillium janthinellum]; 0.005 s-1 for Ac-Ala-Lys-(NO2)Phe-amide (pH 5.0, 25°C, mutant T219A) [Penicillium janthinellum]; 0.005 s-1 for Ac-Lys-(NO2)Phe-amide (pH 5.0, 25°C, mutant T219G) [Penicillium janthinellum]; 0.0054 s-1 for Ac-Ala-Lys-(NO2)Phe-amide (pH 5.0, 25°C, mutant T219V) [Penicillium janthinellum]; 0.042 s-1 for Ac-Lys-(NO2)Phe-Ala-amide (pH 5.0, 25°C, mutant T219A) [Penicillium janthinellum]; 0.046 s-1 for Ac-Ala-Lys-(NO2)Phe-Ala-amide (pH 5.0, 25°C, mutant T219A) [Penicillium janthinellum]; 0.05 s-1 for Ac-Lys-(NO2)Phe-Ala-amide (pH 5.0, 25°C, mutant T219V) [Penicillium janthinellum]; 0.07 s-1 for Ac-Lys-(NO2)Phe-Ala-amide (pH 5.0, 25°C, mutant T219S) [Penicillium janthinellum]; 0.09 s-1 for Ac-Ala-Ala-Lys-(NO2)Phe-Ala-amide (pH 5.0, 25°C, mutant T219A) [Penicillium janthinellum]; 0.09 s-1 for Ac-Ala-Lys-(NO2)Phe-Ala-amide (pH 5.0, 25°C, mutant T219S) [Penicillium janthinellum]; 0.11 s-1 for Ac-Ala-Ala-Lys-(NO2)Phe-amide (pH 5.0, 25°C, mutant T219S) [Penicillium janthinellum]; 0.12 s-1 for Ac-Lys-(NO2)Phe-Ala-Ala-amide (pH 5.0, 25°C, mutant T219A) [Penicillium janthinellum]; 0.12 s-1 for Ac-Ala-Ala-Lys-(NO2)Phe-Ala-amide (pH 5.0, 25°C, mutant T219V) [Penicillium janthinellum]; 0.13 s-1 for Ac-Ala-Lys-(NO2)Phe-Ala-amide (pH 5.0, 25°C, mutant T219G) [Penicillium janthinellum]; 0.14 s-1 for Ac-Lys-(NO2)Phe-Ala-amide (pH 5.0, 25°C, mutant T219G) [Penicillium janthinellum]; 0.15 s-1 for Ac-Ala-Lys-(NO2)Phe-Ala-Ala-amide (pH 5.0, 25°C, mutant T219S) [Penicillium janthinellum]; 0.17 s-1 for Ac-Lys-(NO2)Phe-Ala-Ala-amide (pH 5.0, 25°C, mutant T219V) [Penicillium janthinellum]; 0.23 s-1 for Ac-Ala-Lys-(NO2)Phe-Ala-amide (pH 5.0, 25°C, mutant T219V) [Penicillium janthinellum]; 0.24 s-1 for Ac-Ala-Lys-(NO2)Phe-Ala-Ala-amide (pH 5.0, 25°C, mutant T219G) [Penicillium janthinellum]; 0.29 s-1 for Ac-Lys-(NO2)Phe-Ala-Ala-amide (pH 5.0, 25°C, wild-type pencillopepsin JT-2) [Penicillium janthinellum]; 0.3 s-1 for Ac-Ala-Lys-(NO2)Phe-Ala-Ala-amide (pH 5.0, 25°C, mutant T219A) [Penicillium janthinellum]; 0.3 s-1 for Ac-Ala-Ala-Lys-(NO2)Phe-Ala-Ala-amide (pH 5.0, 25°C, mutant T219V) [Penicillium janthinellum]; 0.3 s-1 for Ac-Ala-Lys-(NO2)Phe-Ala-Ala-amide (pH 5.0, 25°C, wild-type pencillopepsin JT-2) [Penicillium janthinellum]; 0.33 s-1 for Ac-Lys-(NO2)Phe-Ala-Ala-amide (pH 5.0, 25°C, mutant T219S) [Penicillium janthinellum]; 0.35 s-1 for Ac-Ala-Ala-Lys-(NO2)Phe-Ala-amide (pH 5.0, 25°C, mutant T219G) [Penicillium janthinellum]; 0.35 s-1 for Ac-Ala-Ala-Ala-Lys-(NO2)Phe-Ala-Ala-amide (pH 5.0, 25°C, mutant T291V) [Penicillium janthinellum]; 0.36 s-1 for Ac-Ala-Ala-Ala-Lys-(NO2)Phe-Ala-Ala-amide (pH 5.0, 25°C, mutant T291A) [Penicillium janthinellum]; 0.36 s-1 for Ac-Ala-Ala-Lys-(NO2)Phe-amide (pH 5.0, 25°C, wild-type pencillopepsin JT-2) [Penicillium janthinellum]; 0.4 s-1 for Ac-Lys-(NO2)Phe-Ala-amide (pH 5.0, 25°C, wild-type pencillopepsin JT-2) [Penicillium janthinellum]; 0.43 s-1 for Ac-Lys-(NO2)Phe-Ala-Ala-amide (pH 5.0, 25°C, mutant T219G) [Penicillium janthinellum]; 0.45 s-1 for Ac-Ala-Ala-Lys-(NO2)Phe-Ala-Ala-amide (pH 5.0, 25°C, mutant T219A) [Penicillium janthinellum]
kcat: 0.45 s-1 for Ac-Ala-Lys-(NO2)Phe-Ala-Ala-amide (pH 5.0, 25°C, mutant T219V and T219G) [Penicillium janthinellum]; 0.45 s-1 for Ac-Ala-Ala-Ala-Lys-(NO2)Phe-Ala-Ala-amide (pH 5.0, 25°C, mutant T291G) [Penicillium janthinellum]; 0.5 s-1 for Ac-Ala-Ala-Lys-(NO2)Phe-Ala-Ala-amide (pH 5.0, 25°C, mutant T219G) [Penicillium janthinellum]; 0.6 s-1 for Ac-Ala-Lys-(NO2)Phe-Ala-amide (pH 5.0, 25°C, wild-type pencillopepsin JT-2) [Penicillium janthinellum]; 3.8 s-1 for Ac-Ala-Ala-Lys-(NO2)Phe-Ala-amide (pH 5.0, 25°C, mutant T219S) [Penicillium janthinellum]; 14.9 s-1 for Ac-Ala-Ala-Lys-(NO2)Phe-Ala-Ala-amide (pH 5.0, 25°C, mutant T219S) [Penicillium janthinellum]; 15 s-1 for Ac-Ala-Ala-Lys-(NO2)Phe-Ala-amide (pH 5.0, 25°C, wild-type pencillopepsin JT-2) [Penicillium janthinellum]; 16.1 s-1 for Ac-Ala-Ala-Ala-Lys-(NO2)Phe-Ala-Ala-amide (pH 5.0, 25°C, mutant T291S) [Penicillium janthinellum]; 34 s-1 for Ac-Ala-Ala-Ala-Lys-(NO2)Phe-Ala-Ala-amide (pH 5.0, 25°C, wild-type pencillopepsin JT-2) [Penicillium janthinellum]; 40 s-1 for Ac-Ala-Ala-Lys-(NO2)Phe-Ala-Ala-amide (pH 5.0, 25°C, wild-type pencillopepsin JT-2) [Penicillium janthinellum]
Post-translational modification: glycoprotein (PencillopepsinJT2, glycosylated form of the active enzyme) [Penicillium janthinellum]
Variants: T219A (constructed by cassette insertion) [Penicillium janthinellum]; T219G (constructed by cassette insertion) [Penicillium janthinellum]; T219S (constructed by cassette insertion) [Penicillium janthinellum]; T219V (constructed by cassette insertion) [Penicillium janthinellum]
Molecular weight: 33700-34000 Da (mass spectrometry) [Penicillium janthinellum]
Cloning: gene pepA, nucleotide sequence determined, inserted into expression vector pGPT-pyrG1, expressed in an aspartic proteinase-free strain of Aspergillus niger var. awamori [Penicillium janthinellum]
Purification: recombinant enzyme [Penicillium janthinellum]
Names used: pencillopepsin-JT1 (native enzyme) [Penicillium janthinellum]; pencillopepsin-JT2 (recombinant enzyme) [Penicillium janthinellum]; Penicillium janthinellum aspartic proteinase [Penicillium janthinellum]; Peptidase A [Penicillium janthinellum]

Hofmann, T. Penicillopepsin (2004), Handbook of Proteolytic Enzymes (Barrett, J. ; Rawlings, N. D. ; Woessner, J. F. , eds. ), 1, 99-104.
Organisms: Penicillium camemberti, Penicillium roqueforti, Penicillium duponti, Penicillium duponti K1014, Penicillium janthinellum
Protein: thermophilic fungus [Penicillium duponti, Penicillium duponti K1014]; pepA (P78735), pepB (Q9HEZ3) (isozymes penicillopepsin-JT1 and penicillopepsin-JT3; pepA (P78735): precursor; penicillopepsin-JT2; pepB (Q9HEZ3): precursor; penicillopepsin-JT3) [Penicillium janthinellum]
Substrates and products: Ac-(Ala)n-Lys-Nph-(Ala)m-amide + H2O -> Ac-(Ala)n-Lys + Nph-(Ala)m-amide [Penicillium janthinellum]; FVNQHLCGSHLVEALYLVCGERGFFYTPKA + H2O -> FVNQHLCGSHLVEALYLVCG + ERGFFYTPKA (i.e. insulin B chain, cleavage site specificity) [Penicillium janthinellum]; broad protein substrate specificity [Penicillium duponti, Penicillium roqueforti, Penicillium camemberti, Penicillium duponti K1014]; broad protein substrate specificity with preference for hydrophobic residues at positions P1 and P1', especially for Lys in P1 because the epsilon-amino group forms an ionic bond with the side-chain carboxylate of Asp77, substrate specificity involves the side chain of the P3 residue, mechanism, detailed overview [Penicillium janthinellum]; substrate binding specificity, cleavage site specificity, overview [Penicillium janthinellum]; trypsin inhibitor + H2O -> trypsin inhibitor fragments (substrate from Cucurbita maxima, specific cleavage of Leu7-Met8 bond at pH 3.3) [Penicillium camemberti]; trypsinogen + H2O -> trypsin + propeptide Val(Asn)4-Lys-OH (substrate from Bos taurus, rapid activation) [Penicillium janthinellum]; trypsinogen + H2O -> trypsin + Val(Asn)4-Lys (rapid activation) [Penicillium duponti, Penicillium roqueforti, Penicillium camemberti, Penicillium duponti K1014]
Inhibitors (-): Diazoacetyl-DL-norleucine methyl ester (i.e. DAN, active-site directed inhibitor) [Penicillium camemberti, Penicillium janthinellum]; Diazoacetyl-DL-norleucine methyl ester (i.e. DAN, active-site directed inhibitor, inactivation, also by related compounds) [Penicillium duponti]; isovaleryl-Val-statine-ethoxy (pepstatin analogue) [Penicillium janthinellum]
KM: substrate binding subsite kinetics [Penicillium janthinellum]
kcat: 420 s-1 for Trypsinogen [Penicillium janthinellum]
Post-translational modification: glycoprotein [Penicillium janthinellum]; glycoprotein (highly glycosylated enzyme) [Penicillium duponti]; proteolytic modification (autoprocessing of the zymogen) [Penicillium janthinellum]; proteolytic modification (autoprocessing of the zymogen releasing the propeptide Val(Asn)4-Lys) [Penicillium janthinellum]; proteolytic modification (autoprocessing of the zymogen releasing the propeptide Val(Asn)4-Lys-OH) [Penicillium janthinellum]
Variants: T219A (site-directed mutagenesis, comparison of substrate binding to the wild-type enzyme) [Penicillium janthinellum]; T219G (site-directed mutagenesis, comparison of substrate binding to the wild-type enzyme) [Penicillium janthinellum]; T219S (site-directed mutagenesis, comparison of substrate binding to the wild-type enzyme) [Penicillium janthinellum]; T219V (site-directed mutagenesis, comparison of substrate binding to the wild-type enzyme) [Penicillium janthinellum]
Subunits: x * 33400 [Penicillium roqueforti]; x * 33422, amino acid sequence calculation [Penicillium janthinellum]; x * 33500 [Penicillium camemberti]; x * 33800 [Penicillium janthinellum]; x * 41590 [Penicillium duponti]; three-dimensional structure and comparison [Penicillium janthinellum]
Molecular weight: 33400 Da (x * 33400) [Penicillium roqueforti]; 33422 Da (x * 33422, amino acid sequence calculation) [Penicillium janthinellum]; 33500 Da (x * 33500) [Penicillium camemberti]; 33800 Da (x * 33800) [Penicillium janthinellum]; 41590 Da (x * 41590) [Penicillium duponti]
pI: 3 (below, penicillopepsin-JT1) [Penicillium janthinellum]; 3.3 [Penicillium duponti]
Crystal structure: purified penicillopepsin-JT1, free or bound to difluorostatine- and difluorostatone-containing peptides, X-ray diffraction structure determination and analysis at 0.95-2.8 A resolution [Penicillium janthinellum]
Cloning: penicillopepsin-JT1, DNA and amino acid sequence determination and analysis [Penicillium janthinellum]; penicillopepsin-JT2, DNA and amino acid sequence determination and analysis [Penicillium janthinellum]; penicillopepsin-JT3, DNA and amino acid sequence determination and analysis [Penicillium janthinellum]
Purification: penicillopepsin-JT1 to homogeneity [Penicillium janthinellum]; penicillopepsin-JT2 [Penicillium janthinellum]
Names used: mold kinase [Penicillium janthinellum]; the enzyme belongs to the A1 peptidase family [Penicillium janthinellum]; penicillium kinase [Penicillium janthinellum]; penicillopepsin-JT1 [Penicillium janthinellum]; penicillopepsin-JT2 [Penicillium janthinellum]; penicillopepsin-JT3 [Penicillium janthinellum]; Peptidase A [Penicillium janthinellum]